Organism: Lactobacillus rhamnosus GG
Source: RegPrecise 3
Regulator type: RNA regulatory element
Size: 2 genes in 1 operons
Method: comparative genomics reconstruction; positions are relative to the first gene's start codon

Regulated operons:
- proB-proA. Element: CACTTCATCAAGTCA... at -219 (score 38.6). Genes: proB (LGG_02366): Glutamate 5-kinase (EC 2.7.2.11); proA (LGG_02365): Gamma-glutamyl phosphate reductase (EC 1.2.1.41).

Regulon: T-box(Pro) regulon
Biological process: Amino acid metabolism
Effector: Pro-tRNA
Regulator family: RF00230
Regulog: T-box(Pro) - Lactobacillaceae
